Left side:
- a guanosine in mRNA: GENERIC:15584; reactive part GMP residue (CHEBI:74269)
- S-adenosyl-L-methionine [S-adenosyl-L-methionine zwitterion]: CHEBI:59789; formula C15H23N6O5S, charge 1; SMILES C[S+](CC[C@H]([NH3+])C(=O)[O-])C[C@H]1O[C@@H](n2cnc3c(N)ncnc32)[C@H](O)[C@@H]1O
Right side:
- an N(7)-methylguanosine in mRNA: GENERIC:15585; reactive part N(7)-methylguanosine 5'-phosphate residue (CHEBI:74480)
- S-adenosyl-L-homocysteine [S-adenosyl-L-homocysteine zwitterion]: CHEBI:57856; formula C14H20N6O5S, charge 0; SMILES Nc1ncnc2c1ncn2[C@@H]1O[C@H](CSCC[C@H]([NH3+])C(=O)[O-])[C@@H](O)[C@H]1O
Reaction SMILES (left to right): *O[C@H]1[C@@H](O)[C@H](N2C=NC3=C2N=C(N)NC3=O)O[C@@H]1COP(*)(=O)[O-].C[S+](CC[C@H]([NH3+])C(=O)[O-])C[C@H]1O[C@@H](N2C=NC3=C2N=CN=C3N)[C@H](O)[C@@H]1O>>*O[C@H]1[C@@H](O)[C@H](N2C=[N+](C)C3=C2N=C(N)NC3=O)O[C@@H]1COP(*)(=O)[O-].NC1=NC=NC2=C1N=CN2[C@@H]1O[C@H](CSCC[C@H]([NH3+])C(=O)[O-])[C@@H](O)[C@H]1O
Status: approved, chemically balanced.

Enzymes curated in Swiss-Prot (7 proteins, 6 organisms):
- Homo sapiens (Human): METTL1, tRNA (guanine-N(7)-)-methyltransferase (Q9UBP6; physiological direction left-to-right; experimental; PMID:31031084, PMID:37379838)
- Bos taurus (Bovine): METTL1, tRNA (guanine-N(7)-)-methyltransferase (Q2YDF1; physiological direction left-to-right; by sequence model)
- Danio rerio (Zebrafish) (Brachydanio rerio): mettl1, tRNA (guanine-N(7)-)-methyltransferase (Q5XJ57; physiological direction left-to-right; by sequence model)
- Mus musculus (Mouse): Mettl1, tRNA (guanine-N(7)-)-methyltransferase (Q9Z120; physiological direction left-to-right; by sequence model)
- Xenopus laevis (African clawed frog): mettl1, tRNA (guanine-N(7)-)-methyltransferase (Q6NU94; physiological direction left-to-right; by sequence model)
- Xenopus tropicalis (Western clawed frog) (Silurana tropicalis): mettl1-B, tRNA (guanine-N(7)-)-methyltransferase B (A9UMM1; physiological direction left-to-right; by sequence model); mettl1-A, tRNA (guanine-N(7)-)-methyltransferase A (Q28H76; physiological direction left-to-right; by sequence model)

Literature: PMID:31031084

These participants make up RHEA:60508: a guanosine in mRNA + S-adenosyl-L-methionine = an N(7)-methylguanosine in mRNA + S-adenosyl-L-homocysteine
Gene Ontology function: GO:0160090 internal mRNA (guanine-N7-)-methyltransferase activity
Specific form of: a guanosine in RNA + S-adenosyl-L-methionine = an N(7)-methylguanosine in RNA + S-adenosyl-L-homocysteine (RHEA:60164)
